Complex: AXL-DOCK1-ELMO2-MET complex
Species: Homo sapiens
Database: CORUM
Description: The AXL-DOCK1-ELMO2-MET complex can be detected on the plasma membrane by immunostaining or by immune co-precipitation. The protein complex promotes the activation RAC1, thereby controlling the dynamic receptor clustering and actin cytoskeleton reorganization.
Functions: protein tyrosine kinase activity; plasma membrane; cytoskeleton organization
Disease: Results indicate that the activation of the AXL-DOCK1-ELMO2-MET protein complex and the downstream target RAC1 play a critical role in regulating the hepatocyte growth factor (HGF)-dependent cell migration and invasion of glioblastoma cells.
Cell line: U373-MG-cells
Purification: pull down; fluorescence microscopy
Reference: PMID 30108175

Subunits (4):
- AXL (AXL receptor tyrosine kinase): Tyrosine-protein kinase receptor UFO
- DOCK1 (dedicator of cytokinesis 1): Dedicator of cytokinesis protein 1
- ELMO2 (engulfment and cell motility 2): Engulfment and cell motility protein 2
- MET (MET proto-oncogene, receptor tyrosine kinase): Hepatocyte growth factor receptor
